MNXR204537: reaction in the MetaNetX namespace

Reaction: (S)-carnitine (MNXM1105736) + (4Z,7Z,10Z,13Z,16Z)-docosapentaenoyl-CoA (MNXM1106061) = CoA (MNXM727276) + (4E,7E,10E,13E,16E)-docosapentaenoylcarnitine (MNXM8558)
Mass and charge balanced.
Compounds:
- (S)-carnitine (MNXM1105736; chebi:11060), C7H15NO3, charge 0, SMILES C[N+](C)(C)C[C@@H](O)CC(=O)[O-]
- (4Z,7Z,10Z,13Z,16Z)-docosapentaenoyl-CoA (MNXM1106061; chebi:76368), C43H64N7O17P3S, charge -4, SMILES CCCCC/C=C\C/C=C\C/C=C\C/C=C\C/C=C\CCC(=O)SCCNC(=O)CCNC(=O)[C@H](O)C(C)(C)COP(=O)([O-])OP(=O)([O-])OC[C@H]1O[C@@H](N2C=NC3=C2N=CN=C3N)[C@H](O)[C@@H]1OP(=O)([O-])[O-]
- CoA (MNXM727276; chebi:57287), C21H32N7O16P3S, charge -4, SMILES CC(C)(COP(=O)([O-])OP(=O)([O-])OC[C@H]1O[C@@H](N2C=NC3=C2N=CN=C3N)[C@H](O)[C@@H]1OP(=O)([O-])[O-])[C@@H](O)C(=O)NCCC(=O)NCCS
- (4E,7E,10E,13E,16E)-docosapentaenoylcarnitine (MNXM8558; chebi:134423), C29H47NO4, charge 0, SMILES CCCCC/C=C/C/C=C/C/C=C/C/C=C/C/C=C/CCC(=O)OC(CC(=O)[O-])C[N+](C)(C)C

The same reaction in each source database:
- VMH DCSPTN1CPT1: L-Carnitine + docosa-4,7,10,13,16-pentaenoyl coenzyme A => Coenzyme A + docosa-4,7,10,13,16-pentaenoyl carnitine
- VMH DCSPTN1CPT2: Coenzyme A + docosa-4,7,10,13,16-pentaenoyl carnitine => L-Carnitine + docosa-4,7,10,13,16-pentaenoyl coenzyme A
- VMH HMR_2899: L-Carnitine + docosa-4,7,10,13,16-pentaenoyl coenzyme A => Coenzyme A + docosa-4,7,10,13,16-pentaenoyl carnitine
